Disease: Vitiligo
KEGG disease H01372
Category: Skin disease

Vitiligo is a common, multifactorial, polygenic disease in which autoimmune loss of melanocytes results in depigmented spots of skin, overlying hair, and mucous membranes. Some familial forms of vitiligo have recently been linked to polymorphisms in the innate immunity gene, NLRP1.

Genes:
(VAMAS1) NLRP1 (NLR family pyrin domain containing 1)
(VAMAS2) FOXD3 (forkhead box D3)

Pathways:
NOD-like receptor signaling pathway (hsa04621)

Networks:
NLR signaling (nt06521)

Drugs:
Ruxolitinib phosphate

Subgroups:
Vitiligo-associated multiple autoimmune disease (VAMAS)

Classification:
Human diseases in ICD-11 classification > 14 Diseases of the skin > Skin disorders involving specific cutaneous structures > Disorders of the epidermis and epidermal appendages > Disorders of skin colour > ED63  Acquired hypomelanotic disorders
Pathway-based classification of diseases > Immune system > nt06521  NLR signaling

Cross-references:
ICD-11: ED63.0
MeSH: D014820
OMIM: 606579 607836

References:
Jin Y et al. Genetic variations in NALP1 are associated with generalized vitiligo in a Romanian population. J Invest Dermatol 127:2558-62 (2007) doi:10.1038/sj.jid.5700953
D'Osualdo A and Reed JC. NLRP1, a regulator of innate immunity associated with vitiligo. Pigment Cell Melanoma Res 25:5-8 (2012) doi:10.1111/j.1755-148X.2011.00942.x
Colucci R et al. Vitiligo: an update on current pharmacotherapy and future directions. Expert Opin Pharmacother 13:1885-99 (2012) doi:10.1517/14656566.2012.712113
Schunter JA et al. A novel FoxD3 Variant Is Associated With Vitiligo and Elevated Thyroid Auto-Antibodies. J Clin Endocrinol Metab 100:E1335-42 (2015) doi:10.1210/jc.2015-2126
